A KEGG reference pathway (all organisms)

Interactions and regulation:
  Key: -> activation, -| inhibition, => induced expression, =| repressed expression, --- binding, -+- dissociation, ..> indirect effect, -/- lost interaction, ... state change.
  IGH -| VSG
  TNF => VCAM1; SELE; ICAM1
  TNFSF6 -> TNFRSF6 (binding/association)
  TLR9 -> MYD88
  HBA/HBB --- HPR; HPHBR
  HPR --- HPHBR
  SRA -| APOL1 (binding/association)
  THOP1 -| KNG
  ptrB -| NPPA
  ICP -| CPB
  IFNG => ICAM1; IDO
  CPB -> F2RL1
  F2RL1 -> GNAQ
  GNAQ -> PLCB (indirect effect)
  PLCB -> PRKCA/PRKCB/PRKCG (indirect effect) via Calcium cation

Orthologs on the map:
  indoleamine 2,3-dioxygenase (IDO, INDO, K00463) [EC 1.13.11.52]: human IDO2, IDO1; budding yeast BNA2
  oligopeptidase B (ptrB, K01354) [EC 3.4.21.83]: E. coli ptrB
  thimet oligopeptidase (THOP1, K01392) [EC 3.4.24.15]: human THOP1
  leishmanolysin (GP63, K01404) [EC 3.4.24.36]
  classical protein kinase C alpha type (PRKCA, K02677) [EC 2.7.11.13]: human PRKCA, PRKCB, PRKCG; budding yeast PKC1
  tumor necrosis factor superfamily, member 2 (TNF, TNFA, K03156): human TNF
  kininogen (KNG, BK, K03898): human KNG1
  coagulation factor II (thrombin) receptor-like 1 (F2RL1, PAR2, K04234): human F2RL1
  tumor necrosis factor ligand superfamily member 6 (TNFSF6, FASL, K04389): human FASLG
  tumor necrosis factor receptor superfamily member 6 (TNFRSF6, FAS, K04390): human FAS
  interleukin 1 beta (IL1B, K04519): human IL1B
  guanine nucleotide-binding protein G(q) subunit alpha (GNAQ, K04634): human GNAQ
  interferon gamma (IFNG, K04687): human IFNG
  myeloid differentiation primary response protein MyD88 (MYD88, K04729): human MYD88
  interleukin 6 (IL6, K05405): human IL6
  interleukin 12A (IL12A, K05406): human IL12A
  interleukin 12B (IL12B, K05425): human IL12B
  interleukin 10 (IL10, CSIF, K05443): human IL10
  interleukin 18 (IL18, IL1F4, K05482): human IL18
  phosphatidylinositol phospholipase C, beta (PLCB, K05858) [EC 3.1.4.11]: human PLCB1, PLCB2, PLCB3, PLCB4
  laminin, alpha 4 (LAMA4, K06241): human LAMA4
  intercellular adhesion molecule 1 (ICAM1, CD54, K06490): human ICAM1
  selectin, endothelial cell (SELE, CD62E, K06494): human SELE
  vascular cell adhesion molecule 1 (VCAM1, CD106, K06527): human VCAM1
  immunoglobulin heavy chain (IGH, K06856): human IGH
  apolipoprotein A-I (APOA1, K08757): human APOA1
  toll-like receptor 9 (TLR9, CD289, K10161): human TLR9
  natriuretic peptide A (NPPA, K12334): human NPPA
  cysteine peptidase B (CPB, K13537) [EC 3.4.22.-]
  hemoglobin subunit alpha (HBA, K13822): human HBA1, HBA2
  hemoglobin subunit beta (HBB, K13823): human HBB
  variant surface glycoprotein (VSG, K14473)
  T-lymphocyte triggering factor (TLTF, K14474)
  inhibitor of cysteine peptidase (ICP, K14475)
  haptoglobin-related protein (HPR, K14477): human HPR
  haptoglobin-hemoglobin receptor (HPHBR, K14478)
  procyclin (EP, K14479)
  classical protein kinase C beta type (PRKCB, K19662) [EC 2.7.11.13]: human PRKCB
  classical protein kinase C gamma type (PRKCG, K19663) [EC 2.7.11.13]: human PRKCG
  resistance-associated protein (SRA, K23584)
  apolipoprotein L1 (APOL1, K23585): human APOL1

Compounds:
  Calcium cation (C00076)
  L-Tryptophan (C00078)
  Diacylglycerol (C00165)
  L-Kynurenine (C00328)
  Nitric oxide (C00533)
  Prostaglandin E2 (C00584)
  Prostaglandin D2 (C00696)
  D-myo-Inositol 1,4,5-trisphosphate (C01245)

Name of this pathway: African trypanosomiasis
KEGG reference pathway map05143
Class: Human Diseases > Infectious disease: parasitic

Trypanosoma brucei, the parasite responsible for African trypanosomiasis (sleeping sickness), are spread by the tsetse fly in sub-Saharan Africa. The parasites are able to pass through the blood-brain barrier and cause neurological damage by inducing cytokines like TNF alpha, IFN gamma, and IL1. These cytokines and other metabolites such as nitric oxide and somnogenic prostaglandin D2 disturb circadian rhythms in patients with African trypanosomiasis.

Diseases:
  African trypanosomiasis (H00357)

Related pathways:
  Tryptophan metabolism (map00380)
  Apoptosis (map04210)
  Complement and coagulation cascades (map04610)
  Toll-like receptor signaling pathway (map04620)
  Circadian rhythm (map04710)

References:
  Antoine-Moussiaux N et al. Host-parasite interactions in trypanosomiasis: on the way to an antidisease strategy. Infect Immun 77:1276-84 (2009) doi:10.1128/IAI.01185-08
  Enanga B et al. Sleeping sickness and the brain. Cell Mol Life Sci 59:845-58 (2002) doi:10.1007/s00018-002-8472-0
  Bisser S et al. Harbouring in the brain: A focus on immune evasion mechanisms and their deleterious effects in malaria and human African trypanosomiasis. Int J Parasitol 36:529-40 (2006) doi:10.1016/j.ijpara.2006.02.001
  Masocha W et al. Migration of African trypanosomes across the blood-brain barrier. Physiol Behav 92:110-4 (2007) doi:10.1016/j.physbeh.2007.05.045
  Lonsdale-Eccles JD and Grab DJ. Trypanosome hydrolases and the blood-brain barrier. Trends Parasitol 18:17-9 (2002) doi:10.1016/S1471-4922(01)02120-1
  Grab DJ and Kennedy PG. Traversal of human and animal trypanosomes across the blood-brain barrier. J Neurovirol 14:344-51 (2008) doi:10.1080/13550280802282934
  Kristensson K et al. African trypanosome infections of the nervous system: parasite entry and effects on sleep and synaptic functions. Prog Neurobiol 91:152-71 (2010) doi:10.1016/j.pneurobio.2009.12.001
  Pays E and Vanhollebeke B. Human innate immunity against African trypanosomes. Curr Opin Immunol 21:493-8 (2009) doi:10.1016/j.coi.2009.05.024
  Donelson JE et al. Multiple mechanisms of immune evasion by African trypanosomes. Mol Biochem Parasitol 91:51-66 (1998) PMID:9574925
  Grab DJ et al. Protease activated receptor signaling is required for African trypanosome traversal of human brain microvascular endothelial cells. PLoS Negl Trop Dis 3:e479 (2009) doi:10.1371/journal.pntd.0000479
  Vanhollebeke B and Pays E. The trypanolytic factor of human serum: many ways to enter the parasite, a single way to kill. Mol Microbiol 76:806-14 (2010) doi:10.1111/j.1365-2958.2010.07156.x
  PubMed ids linked to this entry: 11850009, 12088284, 16600243, 17582444, 19016378, 19168735, 19559585, 19621073, 19995590, 20398209, 9574925
